mmu-miR-5099
Mus musculus, miRTarBase

Content: experimentally tested microRNA to target interactions; genes are those of the organism named

Weak evidence from HITS-CLIP, PMID 21258322 (4):
- Ooep (oocyte expressed protein)
- Nsd3 (nuclear receptor binding SET domain protein 3)
- Stx17 (syntaxin 17)
- Nom1 (nucleolar protein with MIF4G domain 1)

Weak evidence from HITS-CLIP, PMID 23142080 (1):
- Phactr2 (phosphatase and actin regulator 2)

Weak evidence from HITS-CLIP, PMID 23597149 (1):
Lifr

Weak evidence from HITS-CLIP, PMID 25083871 (1):
Ecm2
